Non-targeted metabolomic analysis for the comparative evaluation of volatile organic compounds in 20 globally representative cucumber lines
Non-targeted metabolomic analysis for the comparative evaluation of volatile organic compounds in 20 globally representative cucumber lines. Hyo Eun Jo, et al. Front Plant Sci. 2022;13:1028735. PMC9558236, F4

Schematic diagram of the biosynthetic pathway and relative content of metabolites in SJ24, SJ62, and SJ109 cucumbers. The pathway was modified from the Kyoto Encyclopedia of Genes and Genomes (KEGG) database (http://www.genome.jp/kegg/). The colored squares (blue-to-red) represent the relative abundance.
